Ortholog: AP-1 complex subunit sigma 1/2
KEGG ortholog K12394
Symbol: AP1S1_2

Pathways:
* Lysosome (map04142)
* Human immunodeficiency virus 1 infection (map05170)

Diseases:
* MEDNIK syndrome (H02220)
* Pettigrew syndrome (H03038)

Functional classification:
* KEGG Orthology (KO) > Brite Hierarchies > Protein families: genetic information processing > Membrane trafficking
* Membrane trafficking > Endosome - Golgi transport > Others > AP-1 complex

Genes in model organisms:
* Homo sapiens (human): AP1S1, AP1S2
* Mus musculus (house mouse): Ap1s2, Ap1s1
* Drosophila melanogaster (fruit fly): AP-1sigma
* Caenorhabditis elegans (nematode): aps-1
* Saccharomyces cerevisiae (budding yeast): APS1
* Arabidopsis thaliana (thale cress): AP19, AT4G35410
* Rattus norvegicus (rat): Ap1s2, Ap1s1
* Danio rerio (zebrafish): ap1s2, zgc:162858, ap1s1
* Oryza sativa japonica (Japanese rice): 4334331, 4334539

Cross-references:
* TC: 9.B.278.1.1

References:
* Takatsu H et al. Identification and characterization of novel clathrin adaptor-related proteins. J Biol Chem 273:24693-700 (1998) PMID:9733768
